# phenylalanine N-acetyltransferase
EC 2.3.1.53
Class: Transferases > Acyltransferases > Transferring groups other than aminoacyl groups
Systematic name: acetyl-CoA:L-phenylalanine N-acetyltransferase
Also called: acetyl-CoA-L-phenylalanine alpha-N-acetyltransferase

Reaction:
  acetyl-CoA + L-phenylalanine = CoA + N-acetyl-L-phenylalanine

Reactions in KEGG:
  Acetyl-CoA + L-Phenylalanine <=> CoA + N-Acetyl-L-phenylalanine (R00693)

Substrates:
  acetyl-CoA; L-phenylalanine

Products:
  CoA; N-acetyl-L-phenylalanine

Pathways:
  Phenylalanine metabolism (map00360)
  Metabolic pathways (map01100)

Comment:
  Also acts, more slowly, on L-histidine and L-alanine.

Orthologs:
  L-phenylalanine/L-methionine N-acetyltransferase (aaaT, K03825): E. coli yhhY

History:
  EC 2.3.1.53 created 1976

References:
  Leuzinger W et al. Acetylcholinesterase. II. Crystallization, absorption spectra, isoionic point. Proc Natl Acad Sci U S A 59:620-3 (1968) PMID:5238989
